Curated chemical-gene interactions, Comparative Toxicogenomics Database
Organism: Rattus norvegicus

The compound analog binds to protein:
- Drd1, Drd2, Htr1a, Htr2a, Htr2c (PMID 9723970)

The compound binds to protein:
- Drd1, Drd2, Htr1a, Htr2a, Htr2c (PMID 9723970)

Effects on cell and tissue processes:
- the compound affects chemical synaptic transmission, in Hippocampus (PMID 8508910)
- the compound affects excitatory postsynaptic potential, in Prefrontal Cortex, Pyramidal Cells (PMID 12619040)
- the compound results in increased positive regulation of reactive oxygen species biosynthetic process, in Myoblasts, Cardiac, Cell Line (PMID 25169008)

Compound: Loxapine (MeSH D008152)
